EC 3.2.1.1: alpha-amylase (BRENDA) (part 33 of 48)

pH optimum (continued):
- 5.8 (assay at); Acanthoscelides obtectus [Franco 2005]
- 5.8 (enzyme immobilized on aminoalkylsilane-alumina or on DEAE cellulose); Bacillus subtilis [Abdel-Naby 1998]
- 5.8-6.1 (enzyme form alpha-I); Dioscorea dumetorum [Emiola 1980]
- 5.9-7; Thermoactinomyces vulgaris, Thermomonospora viridis [Kindle 1983]
- 6; Bacillus subtilis, Bacillus sp. (in: Bacteria), Thermomonospora vulgaris, Streptomyces megasporus, Micrococcus luteus, Mycothermus thermophilus, Lacticaseibacillus manihotivorans, Tulipa gesneriana, Lipomyces starkeyi, Bacillus amyloliquefaciens, Carthamus tinctorius, Lichtheimia ramosa, Geobacillus sp. K1C, Wangia sp. C52, Bacillus sp. ALSHL3, Bacillus sp. MB6, Aspergillus flavus [Hayashida 1988, Kindle 1983, Svensson 1994, Dey 1999, Hamilton 1999, Ilori 1997, Aquino 2003a, Aguilar 2000, Ranwala 2000, Kang 2004, Demirkan 2005, Najafi 2005b, Ben Elarbi 2009, Aquino 2003b, De Oliveira 2016, Sudan 2018, Homaei 2016, Paul 2017, Adejuvon 2018]
- 6 (assay at); Bacillus cereus, Bacillus licheniformis, Homo sapiens, Pyrococcus furiosus [Mitsuiki 2005, Liu 2008b, Gyemant 2009, Dong 1997]
- 6 (assay at pH 6.0 and 9.0); Tecia solanivora [Valencia-Jimenez 2008b]
- 6 (at 30°C, in absence of NaCl); Mesocentrotus nudus [Nakatani 1996]
- 6 (at 37°C, hydrolysis of soluble starch); Cryptococcus sp. (in: Fungi) [Iefuji 1996]
- 6 (isozymes RBLA, RBSA-1 and BSA-2); Bacillus subtilis [Mitsuiki 2005]
- 6 (optimum of enzyme activity from pH 6 to pH 7); Bacillus subtilis [Cho 2007]
- 6 (optimum of immobilized enzyme); Bacillus licheniformis [Tee 2009]
- 6 (purified recombinant enzyme); Bacillus subtilis [Liu 2010a]
- 6 (recombinant ABA, at 37°C); Bacillus sp. (in: Bacteria) [Tull 2001]
- 6 (recombinant enzyme); Bacillus sp. dsh19-1 [Dou 2018]
- 6 (soluble enzyme); Bacillus subtilis [Abdel-Naby 1998]
- 6 (starch hydrolysis at 95°C, alpha-amylase PA); Bacillus licheniformis [Lee 2006b]
- 6 (variant enzyme 21B); Bacillus amyloliquefaciens [Lee 2006a]
- 6 (variant enzyme M111); Bacillus amyloliquefaciens [Lee 2006a]
- 6 (variant enzyme M77); Bacillus amyloliquefaciens [Lee 2006a]
- 6 (wild-type and mutant I157S/W193R enzymes); Bacillus licheniformis [Priyadharshini 2010b]
- 6 (wild-type enzyme); Bacillus amyloliquefaciens [Lee 2006a]
- 6-7; Bacillus subtilis, Zabrotes subfasciatus [Takasaki 1985, Orlando 1983, Pelegrini 2006]
- 6.1-6.2 (enzyme form alpha-III); Dioscorea dumetorum [Emiola 1980]
- 6.2; Hyphopichia burtonii [Moulin 1978]
- 6.3; Ruminobacter amylophilus [McWethy 1977]
- 6.4-7.6 (broad); Bacillus licheniformis, Bacillus amyloliquefaciens [Conrad 1995]
- 6.5; Bacillus subtilis, Geobacillus stearothermophilus, Vibrio sp., Bacillus mojavensis, Geobacillus sp., Thermotoga neapolitana, Pyrococcus sp., Haloarcula japonica, Bacillus licheniformis [Dercova 1991, Suvd 2001, Najafi 2005a, Hmidet 2010, Dheeran 2010, Park 2010, Tachibana 1996, Onodera 2013, Homaei 2016]
- 6.5 (about, isozyme AI-1); Meretrix lusoria [Tsao 2004]
- 6.5 (amylase activity in vivo); Bacillus cereus, Brevibacillus sp. [Awasthi 2018]
- 6.5 (assay at); Sus scrofa, Haliotis discus discus, Streptomyces gulbargensis, Homo sapiens, Aspergillus fumigatus, Zabrotes subfasciatus, Acanthoscelides obtectus, Callosobruchus maculatus [Geng 2008, Nikapitiya 2009, Syed 2009, Pelegrini 2008]
- 6.5 (enzyme form II); Mytilus galloprovincialis [Lombrana 2005]
- 6.5 (in the presence of 1 M KCl); Gracilibacillus dipsosauri [Deutch 2002]
- 6.5 (recombinant His-tagged enzyme); Paenibacillus sp. SSG-1 [Xu 2018]
- 6.5 (recombinant enzyme); Thermomyces dupontii [Wang 2019]
- 6.5 (wild-type enzyme); Bacillus subtilis [Liu 2008a]
- 6.5-7.5; Pyrococcus furiosus, Anabaena sp. [Laderman 1993, Reyes-Sosa 2010]
- 6.5-8; Geobacillus stearothermophilus [Kindle 1983]
- 6.8; Malus pumila [Kanwal 2004]
- 6.8 (assay at, Michaelis-Menten kinetics and kcat determination); Hordeum vulgare [Nielsen 2008]
- 6.8 (assay at, substrate 2-chloro-4-nitrophenyl alpha-D-maltoheptoside); Hordeum vulgare [Juge 2006]
- 6.9; Homo sapiens [Hobbs 1974]
- 6.9 (assay at); Sus scrofa, Homo sapiens [Karthic 2008, Ragunath 2008, Zhao 2018, Wang 2018]
- 6.9 (enzyme from normal pancreas and from transplantable pancreatic acinar carcinoma); Rattus norvegicus [Reddy 1987]
- 6.9-7.1; Homo sapiens [Hillmann 1974]
- 7; Thermoactinomyces sp., Niallia circulans, Halomonas meridiana, Kocuria varians, Bacteria, Lysinibacillus sphaericus, Fusicoccum sp., Geobacillus stearothermophilus, Aspergillus niger, Halothermothrix orenii, Thermotoga maritima, Thermobifida fusca, Brevibacillus laterosporus, Oryzias latipes, Aspergillus flavus, Corallococcus sp. EGB, Anoxybacillus sp. AH1, Blattella germanica, Bacillus amyloliquefaciens, Anoxybacillus flavithermus, Parageobacillus caldoxylosilyticus, Marinobacter sp. EMB8, Pseudomonas sp. K6-28-040, Anoxybacillus beppuensis, Zunongwangia profunda, Bacillus sp. I-3, Bacillus sp. marini, Laceyella sacchari [Obi 1984, Takasaki 1983, Coronado 2000, Adeleye 1990, Sugita 1997, Al-Qodah 2007, Champreda 2007, Al-Qodah 2006, Toledo 2007, Tan 2008, Santa-Maria 2009, Yang 2010a, Yang 2010b, Manoj Kumar 2013, Mizutani 2012, Karim 2018, Zhou 2018, Acer 2016, Myers 2018, Du 2018, Homaei 2016, Shukla 2016, Shukla 2015]
- 7 (amylase activity in vivo); Bacillus licheniformis [Awasthi 2018]
- 7 (assay at); Homo sapiens, Periplaneta americana, Triticum aestivum, Thermotoga maritima MSB8, Helicoverpa armigera [Kandra 2005, Li 2005, Sakai 2004, Zhang 2005, Damian-Almazo 2008, Bhide 2015]
- 7 (deglycosylated recombinant ABA, at 37°C); Bacillus sp. (in: Bacteria) [Tull 2001]
- 7 (isozyme AII); Meretrix lusoria [Tsao 2004]
- 7 (isozyme alpha-amylase I); Heterorhabditis bacteriophora [Mohamed 2004]
- 7 (optimum); Bacillus licheniformis [Liu 2008b]
- 7-8; Haloferax mediterranei [Perez-Pomares 2003]
- 7-8.5 (hydrolysis of alpha-maltotriosyl fluoride); Homo sapiens [Rydberg 2002]
- 7-9; Bacillus licheniformis [Morgan 1981]
- 7.2; Trichoderma pseudokoningii [Abdulaal 2018]
- 7.2-7.5; Sus scrofa, Thermobifida fusca, Pseudoalteromonas haloplanktis, Drosophila melanogaster [Cipolla 2012]
- 7.3 (at 30°C, in 50 mM NaCl); Mesocentrotus nudus [Nakatani 1996]
- 7.4 (assay at); Bacillus licheniformis [Ghalanbor 2008]
- 7.4 (assay at, pH-optimum estimated for); Phlebotomus papatasi [Jacobson 2007]
- 7.4 (intestine alpha amylase); Ascaris suum [Zoltowska 2001]
- 7.5; Haloarcula sp., Nesterenkonia sp. [Fukushima 2005, Homaei 2016]
- 7.5 (about, isozyme AI-2); Meretrix lusoria [Tsao 2004]
- 7.5 (assay at); Bacillus licheniformis, Lepidium sativum, Haloarcula japonica, uncultured bacterium [Bravo Rodriguez 2006, Kato-Noguchi 2010, Onodera 2013, Yang 2016]
- 7.5 (hydrolysis of maltopentaose, maltohexaose and maltoheptaose); Struthio camelus [Oosthuizen 1994]
- 7.5 (isoenzyme IW and IC); Gammarus palustris [Guarna 1995]
- 7.5 (recombinant His-tagged chimeric mutant enzyme AmyP-Cr); Cryptococcus sp. S-2 [Peng 2018]
- 7.5 (wild-type enzyme AmyP and recombinant His-tagged chimeric mutant enzyme AmyP-Cr); uncultured bacterium [Peng 2018]
- 7.5-8.5; Weizmannia coagulans [Medda 1980]
- 7.5-9.5; Rossellomorea aquimaris [Homaei 2016]
- 8; Niallia circulans, Bacillus licheniformis, Corallococcus coralloides, Geobacillus thermoleovorans, Nocardiopsis sp., Bacillus sp. (in: Bacteria), Tepidimonas fonticaldi, Halobacillus sp. amylus, Bacillus subtilis, Pseudoalteromonas sp. 2-3 [Takasaki 1982, Bajpai 1989, Farez-Vidal 1995, Uma Maheswar Rao 2007, Zhang 2008, Pancha 2010, Allala 2019, Homaei 2016, Arabaci 2018, Sanchez 2019]
- 8 (amylase activity in vivo); Brevibacillus borstelensis [Awasthi 2018]

References:
[Takasaki 1982] Takasaki, Y. Production of maltohexaose by alpha-amylase from Bacillus circulans G-6 (1982), Agric. Biol. Chem., 46, 1539-1547.
[Bajpai 1989] Bajpai, P.; Bajpai, P.K. High-temperature alkaline alpha-amylase from Bacillus licheniformis TCRDC-B13 (1989), Biotechnol. Bioeng., 33, 72-78.
[Hayashida 1988] Hayashida, S.; Teramoto, Y.; Inoue, T. Production and characterization of raw-potato-starch-digesting alpha-amylase from Bacillus subtilis 65 (1988), Appl. Environ. Microbiol., 54, 1516-1522.
[Reddy 1987] Reddy, M.K.; Heda, G.D.; Reddy, J.K. Purification and characterization of alpha-amylase from rat pancreatic acinar carcinoma. Comparison with pancreatic alpha-amylase (1987), Biochem. J., 242, 681-687.
[Takasaki 1985] Takasaki, Y. An amylase producing maltotriose from Bacillus subtilis (1985), Agric. Biol. Chem., 49, 1091-1097.
[Obi 1984] Obi, S.K.C.; Odibo, F.J.C. Some properties of a highly thermostable alpha-amylase from a Thermoactibomyces sp. (1984), Can. J. Microbiol., 30, 780-785.
[Takasaki 1983] Takasaki, Y. An amylase producing maltotetraose and maltopentaose from Bacillus circulans (1983), Agric. Biol. Chem., 47, 2193-2199.
[Orlando 1983] Orlando, A.R.; Ade, P.; di Maggio, D.; Fanelli, C.; Vittozzi, L. The purification of a novel amylase from Bacillus subtilis and its inhibition by wheat proteins (1983), Biochem. J., 209, 561-564.
[Kindle 1983] Kindle, K.L. Characterization and production of thermostable alpha-amylase (1983), Appl. Biochem. Biotechnol., 8, 153-170.
[Morgan 1981] Morgan, F.J.; Priest, F.G. Characterization of a thermostable alpha-amylase from Bacillus licheniformis NCIB 6343 (1981), J. Appl. Bacteriol., 50, 107-114.
[Medda 1980] Medda, S.; Chandra, A.K. New strains of Bacillus licheniformis and Bacillus coagulans producing thermostable alpha-amylase active at alkaline pH (1980), J. Appl. Bacteriol., 48, 47-58.
[Emiola 1980] Emiola, L.O. Multiple components of alpha-amylase in germinating tubers of a yam, Dioscorea dumetorum (1980), J. Biochem., 87, 289-295.
[Moulin 1978] Moulin, G.; Glazy, P. Etude de l'alpha amylase de la paroi de Pichia burtonii Boidin (1978), Z. Allg. Mikrobiol., 18, 269-274.
[McWethy 1977] McWethy, S.J.; Hartman, P.A. Purification and some properties of an extracellular alpha-amylase from Bacteroides amylophilus (1977), J. Bacteriol., 129, 1537-1544.
[Svensson 1994] Svensson, B. Protein engineering in the alpha-amylase family: catalytic mechanism, substrate specificity and stability (1994), Plant Mol. Biol., 25, 141-157.
[Conrad 1995] Conrad, B.; Hoang, V.; Polley, A.; Hofemeister, J. Hybrid Bacillus amyloliquefaciens X Bacillus licheniformis alpha-amylases. Construction, properties and sequence determinants (1995), Eur. J. Biochem., 230, 481-490.
[Laderman 1993] Laderman, K.A.; Davis, B.R.; Krutzsch, H.C.; Lewis, M.S.; Griko, Y.V.; Privalov, P.L.; Anfinsen, C.B. The purification and characterization of an extremely thermostable alpha-amylase from the hyperthermophilic archaebacterium Pyrococcus furiosus (1993), J. Biol. Chem., 268, 24394-24401.
[Hobbs 1974] Hobbs, J.R.; Aw, S.E. Messung nach elektrophoretischer Trennung (1974), Methods Enzym. Anal. , 3rd Ed. (Bergmeyer, H. U. , ed. ), 1, 943-949.
[Nakatani 1996] Nakatani, H.; Kobayashi, I. Enzymatic properties of alpha-amylase from sea urchin, Strongylocentrotus nudas (1996), Comp. Biochem. Physiol. B, 113, 383-386.
[Farez-Vidal 1995] Farez-Vidal, M.E.; Fernandez-Vivas, A.; Gonzales, F.; Arias, J.M. Properties and significance of an alpha-amylase produced by Myxococcus coralloides D (1995), J. Appl. Bacteriol., 78, 14-19.
[Dey 1999] Dey, S.; Agarwal, S.O. Characterization of a thermostable alpha-amylase from a thermophilic Streptomyces megasporus strain SD12 (1999), Indian J. Biochem. Biophys., 36, 150-157.
[Hamilton 1999] Hamilton, L.M.; Kelly, C.T.; Fogarty, W.M. Purification and properties of the raw strach-degrading alpha-amylase of Bacillus sp. IMD 434 (1999), Biotechnol. Lett., 21, 111-115.
[Guarna 1995] Guarna, M.M.; Borowsky, R.L. Biochemical properties of amylase isoenzymes from Gammarus palustris. A comparative study (1995), Comp. Biochem. Physiol. B, 112, 619-628.
[Coronado 2000] Coronado, M.J.; Vargas, C.; Hofemeister, J.; Ventosa, A.; Nieto, J.J. Production and biochemical characterization of an alpha-amylase from the moderate halophile Halomonas meridiana (2000), FEMS Microbiol. Lett., 183, 67-71.
[Iefuji 1996] Iefuji, H.; Chino, M.; Kato, M.; Iimura, Y. Raw-starch-digesting and thermostable alpha-amylase from the yeast Cryptococcus sp. S-2: purification, characterization, cloning and sequencing (1996), Biochem. J., 318, 989-996.
[Abdel-Naby 1998] Abdel-Naby, M.A.; Hashem, A.M.; Esawy, M.A.; Abdel-Fattah, A.F. Immobilization of Bacillus subtilis alpha-amylase and characterization of its enzymatic properties (1998), Microbiol. Res., 153, 319-325.
[Oosthuizen 1994] Oosthuizen, V.; Naude, R.J.; Oelofsen, W.; Muramoto, K.; Kamiya, H. Ostrich, pancreatic alpha-amylase: kinetic properties, amino terminal sequence and subsite structure (1994), Int. J. Biochem., 26, 1313-1321.
[Dercova 1991] Dercova, K.; Augustin, J.; Krajcova, D. Cell growth and alpha-amylase production characteristics of Bacillus subtilis (1991), Folia Microbiol. (Praha), 37, 17-23.
[Ilori 1997] Ilori, M.O.; Amund, O.O.; Omidiji, O. Purification and properties of an alpha-amylase produced by a cassava-fermenting strain of Micrococcus luteus (1997), Folia Microbiol. (Praha), 42, 445-449.
[Adeleye 1990] Adeleye, A.I. Purification and properties of alpha-amylase from Micrococcus varians (1990), J. Basic Microbiol., 30, 717-722.
[Sugita 1997] Sugita, H.; Kuruma, A.; Deguchi, Y. Purification and Some Properties of an ?-Amylase from an Anaerobic Bacterium Isolated from Coastal Sediment. (1997), Biosci. Biotechnol. Biochem., 61, 1757-1759.
[Hillmann 1974] Hillmann, G. Messung durch Endpunktbestimmung auf Papier (1974), Methods Enzym. Anal. , 3rd Ed. (Bergmeyer, H. U. , ed. ), 1, 936-943.
[Zoltowska 2001] Zoltowska, K. Purification and characterization of alpha-amylases from the intestine and muscle of Ascaris suum (Nematoda) (2001), Acta Biochim. Pol., 48, 763-774.
[Aquino 2003a] Aquino, A.C.; Jorge, J.A.; Terenzi, H.F.; Polizeli, M.L. Studies on a thermostable alpha-amylase from the thermophilic fungus Scytalidium thermophilum (2003), Appl. Microbiol. Biotechnol., 61, 323-328.
[Rydberg 2002] Rydberg, E.H.; Li, C.; Maurus, R.; Overall, C.M.; Brayer, G.D.; Withers, S.G. Mechanistic analyses of catalysis in human pancreatic alpha-amylase: detailed kinetic and structural studies of mutants of three conserved carboxylic acids (2002), Biochemistry, 41, 4492-4502.
[Aguilar 2000] Aguilar, G.; Morlon-Guyot, J.; Trejo-Aguilar, B.; Guyot, J.P. Purification and characterization of an extracellular alpha-amylase produced by Lactobacillus manihotivorans LMG 18010, an amylolytic lactic acid bacterium (2000), Enzyme Microb. Technol., 27, 406-413.
[Suvd 2001] Suvd, D.; Fujimoto, Z.; Takase, K.; Matsumura, M.; Mizuno, H. Crystal structure of Bacillus stearothermophilus alpha-amylase: possible factors determining the thermostability (2001), J. Biochem., 129, 461-468.
[Deutch 2002] Deutch, C.E. Characterization of a salt-tolerant extracellular alpha-amylase from Bacillus dipsosauri (2002), Lett. Appl. Microbiol., 35, 78-84.
[Ranwala 2000] Ranwala, A.P.; Miller, W.B. Purification and characterization of an endoamylase from tulip (Tulipa gesneriana) bulbs (2000), Physiol. Plant., 109, 388-395.
[Tull 2001] Tull, D.; Gottschalk, T.E.; Svendsen, I.; Kramhoft, B.; Phillipson, B.A.; Bisgard-Frantzen, H.; Olsen, O.; Svensson, B. Extensive N-glycosylation reduces the thermal stability of a recombinant alkalophilic Bacillus alpha-amylase produced in Pichia pastoris (2001), Protein Expr. Purif., 21, 13-23.
[Pelegrini 2006] Pelegrini, P.B.; Murad, A.M.; Grossi-de-Sa, M.F.; Mello, L.V.; Romeiro, L.A.; Noronha, E.F.; Caldas, R.A.; Franco, O.L. Structure and enzyme properties of Zabrotes subfasciatus alpha-amylase (2006), Arch. Insect Biochem. Physiol., 61, 77-86.
[Kandra 2005] Kandra, L.; Zajacz, A.; Remenyik, J.; Gyemant, G. Kinetic investigation of a new inhibitor for human salivary alpha-amylase (2005), Biochem. Biophys. Res. Commun., 334, 824-828.
[Li 2005] Li, C.; Begum, A.; Numao, S.; Park, K.H.; Withers, S.G.; Brayer, G.D. Acarbose rearrangement mechanism implied by the kinetic and structural analysis of human pancreatic alpha-amylase in complex with analogues and their elongated counterparts (2005), Biochemistry, 44, 3347-3357.
[Juge 2006] Juge, N.; Nohr, J.; Le Gal-Coeffet, M.F.; Kramhoft, B.; Furniss, C.S.; Planchot, V.; Archer, D.B.; Williamson, G.; Svensson, B. The activity of barley alpha-amylase on starch granules is enhanced by fusion of a starch binding domain from Aspergillus niger glucoamylase (2006), Biochim. Biophys. Acta, 1764, 275-284.
[Bravo Rodriguez 2006] Bravo Rodriguez, V.; Jurado Alameda, E.; Martinez Gallegos, J.F.; Reyes Requena, A.; Garcia Lopez, A.I. Enzymatic hydrolysis of soluble starch with an alpha-amylase from Bacillus licheniformis (2006), Biotechnol. Prog., 22, 718-722.
[Mohamed 2004] Mohamed, M.A. Purification and characterization of alpha-amylase from the infective juveniles of the nematode Heterorhabditis bacteriophora (2004), Comp. Biochem. Physiol. B, 139, 1-9.
[Lombrana 2005] Lombrana, M.; Suarez, P.; San Juan, F. Two forms of alpha-amylase in mantle tissue of Mytilus galloprovincialis: purification and molecular properties of form II (2005), Comp. Biochem. Physiol. B, 142, 56-66.
[Sakai 2004] Sakai, T.; Satake, H.; Minakata, H.; Takeda, M. Characterization of crustacean cardioactive peptide as a novel insect midgut factor: isolation, localization, and stimulation of alpha-amylase activity and gut contraction (2004), Endocrinology, 145, 5671-5678.
[Najafi 2005a] Najafi, M.F.; Kembhavi, A. One step purification and characterization of an extracellular alpha-amylase from marine Vibrio sp. (2005), Enzyme Microb. Technol., 36, 535-539.
[Mitsuiki 2005] Mitsuiki, S.; Mukae, K.; Sakai, M.; Goto, M.; Hayashida, S.; Furukawa, K. Comparative characterization of raw starch hydrolyzing a-amylases from various Bacillus strains (2005), Enzyme Microb. Technol., 37, 410-416.
[Kang 2004] Kang, H.K.; Lee, J.H.; Kim, D.; Day, D.F.; Robyt, J.F.; Park, K.H.; Moon, T.W. Cloning and expression of Lipomyces starkeyi alpha-amylase in Escherichia coli and determination of some of its properties (2004), FEMS Microbiol. Lett., 233, 53-64.
[Tsao 2004] Tsao, C.; Hsu, Y.; Chao, L.; Jiang, S. Purification and characterization of three amylases from viscera of hard clam Meretrix lusoria (2004), Fish. Sci., 70, 174-182.
[Kanwal 2004] Kanwal, B.; Zia, M.A.; Yasin, M.; Rahman, K.; Sheikh, M.A. Purification and characterization of alpha-amylase from apple (Malus pumila) (2004), Int. J. Agric. Biol., 6, 233-236.
[Franco 2005] Franco, O.L.; Melo, F.R.; Mendes, P.A.; Paes, N.S.; Yokoyama, M.; Coutinho, M.V.; Bloch, C.; Grossi-de-Sa, M.F. Characterization of two Acanthoscelides obtectus alpha-amylases and their inactivation by wheat inhibitors (2005), J. Agric. Food Chem., 53, 1585-1590.
[Zhang 2005] Zhang, H.; Shen, W.B.; Zhang, W.; Xu, L.L. A rapid response of beta-amylase to nitric oxide but not gibberellin in wheat seeds during the early stage of germination (2005), Planta, 220, 708-716.
[Demirkan 2005] Demirkan, E.S.; Mikami, B.; Adachi, M.; Higasa, T.; Utsumi, S. alpha-Amylase from B. amyloliquefaciens: purification, characterization, raw starch degradation and expression in E. coli (2005), Process Biochem., 40, 2629-2636.
[Najafi 2005b] Najafi, M.F.; Deobagkar, D.; Deobagkar, D. Purification and characterization of an extracellular alpha-amylase from Bacillus subtilis AX20 (2005), Protein Expr. Purif., 41, 349-354.
[Al-Qodah 2007] Al-Qodah, Z.; Daghstani, H.; Geopel, P.; Lafi, W. Determination of kinetic parameters of alpha-amylase producing thermophile Bacillus sphaericus (2007), Afr. J. Biotechnol., 6, 699-706.
[Uma Maheswar Rao 2007] Uma Maheswar Rao, J.L.; Satyanarayana, T. Purification and characterization of a hyperthermostable and high maltogenic alpha-amylase of an extreme thermophile Geobacillus thermoleovorans (2007), Appl. Biochem. Biotechnol., 142, 179-193.
[Liu 2008a] Liu, Y.H.; Lu, F.P.; Li, Y.; Yin, X.B.; Wang, Y.; Gao, C. Characterisation of mutagenised acid-resistant alpha-amylase expressed in Bacillus subtilis WB600 (2008), Appl. Microbiol. Biotechnol., 78, 85-94.
[Champreda 2007] Champreda, V.; Kanokratana, P.; Sriprang, R.; Tanapongpipat, S.; Eurwilaichitr, L. Purification, biochemical characterization, and gene cloning of a new extracellular thermotolerant and glucose tolerant maltooligosaccharide-forming alpha-amylase from an endophytic ascomycete Fusicoccum sp. BCC4124 (2007), Biosci. Biotechnol. Biochem., 71, 2010-2020.
[Al-Qodah 2006] Al-Qodah, Z. Production and characterization of thermostable alpha-amylase by thermophilic Geobacillus stearothermophilus (2006), Biotechnol. J., 1, 850-857.
[Jacobson 2007] Jacobson, R.L.; Studentsky, L.; Schlein, Y. Glycolytic and chitinolytic activities of Phlebotomus papatasi (Diptera: Psychodidae) from diverse ecological habitats (2007), Folia Parasitol., 54, 301-309.
[Lee 2006a] Lee, S.; Mouri, Y.; Minoda, M.; Oneda, H.; Inouye, K. Comparison of the wild-type alpha-amylase and its variant enzymes in Bacillus amyloliquefaciens in activity and thermal stability, and insights into engineering the thermal stability of Bacillus alpha-amylase (2006), J. Biochem., 139, 1007-1015.
[Lee 2006b] Lee, S.; Oneda, H.; Minoda, M.; Tanaka, A.; Inouye, K. Comparison of starch hydrolysis activity and thermal stability of two Bacillus licheniformis alpha-amylases and insights into engineering alpha-amylase variants active under acidic conditions (2006), J. Biochem., 139, 997-1005.
[Toledo 2007] Toledo, A.L.; Severo, J.B.; Souza, R.R.; Campos, E.S.; Santana, J.C.; Tambourgi, E.B. Purification by expanded bed adsorption and characterization of alpha-amylase FORILASE NTL from A. niger (2007), J. Chromatogr. B, 846, 51-56.
[Cho 2007] Cho, M.H.; Park, S.E.; Lee, M.H.; Ha, S.J.; Kim, H.Y.; Kim, M.J.; Lee, S.J.; Madsen, S.M.; Park, C.S. Extracellular secretion of a maltogenic amylase from Lactobacillus gasseri ATCC33323 in Lactococcus lactis MG1363 and its application on the production of branched maltooligosaccharides (2007), J. Microbiol. Biotechnol., 17, 1521-1526.
[Zhang 2008] Zhang, J.W.; Zeng, R.Y. Purification and characterization of a cold-adapted alpha-amylase produced by Nocardiopsis sp. 7326 isolated from Prydz Bay, Antarctic (2008), Mar. Biotechnol., 10, 75-82.
[Damian-Almazo 2008] Damian-Almazo, J.Y.; Moreno, A.; Lopez-Munguia, A.; Soberon, X.; Gonzalez-Munoz, F.; Saab-Rincon, G. Enhancement of the alcoholytic activity of alpha-amylase AmyA from Thermotoga maritima MSB8 (DSM 3109) by site-directed mutagenesis (2008), Appl. Environ. Microbiol., 74, 5168-5177.
[Liu 2008b] Liu, Y.H.; Lu, F.P.; Li, Y.; Wang, J.L.; Gao, C. Acid stabilization of Bacillus licheniformis alpha amylase through introduction of mutations (2008), Appl. Microbiol. Biotechnol., 80, 795-803.
[Gyemant 2009] Gyemant, G.; Zajacz, A.; Becsi, B.; Ragunath, C.; Ramasubbu, N.; Erdodi, F.; Batta, G.; Kandra, L. Evidence for pentagalloyl glucose binding to human salivary alpha-amylase through aromatic amino acid residues (2009), Biochim. Biophys. Acta, 1794, 291-296.
[Tee 2009] Tee, B.L.; Kaletunc, G. Immobilization of a thermostable alpha-amylase by covalent binding to an alginate matrix increases high temperature usability (2009), Biotechnol. Prog., 25, 436-445.
[Valencia-Jimenez 2008b] Valencia-Jimenez, A.; Arboleda, J.W.; Lopez Avila, A.; Grossi-de-Sa, M.F. Digestive alpha-amylases from Tecia solanivora larvae (Lepidoptera: Gelechiidae): response to pH, temperature and plant amylase inhibitors (2008), Bull. Entomol. Res., 98, 575-579.
[Geng 2008] Geng, P.; Qiu, F.; Zhu, Y.; Bai, G. Four acarviosin-containing oligosaccharides identified from Streptomyces coelicoflavus ZG0656 are potent inhibitors of alpha-amylase (2008), Carbohydr. Res., 343, 882-892.
[Nikapitiya 2009] Nikapitiya, C.; Oh, C.; Whang, I.; Kim, C.G.; Lee, Y.H.; Kim, S.J.; Lee, J. Molecular characterization, gene expression analysis and biochemical properties of alpha-amylase from the disk abalone, Haliotis discus discus (2009), Comp. Biochem. Physiol. B, 152, 271-281.
[Nielsen 2008] Nielsen, M.M.; Seo, E.S.; Bozonnet, S.; Aghajari, N.; Robert, X.; Haser, R.; Svensson, B. Multi-site substrate binding and interplay in barley alpha-amylase 1 (2008), FEBS Lett., 582, 2567-2571.
[Karthic 2008] Karthic, K.; Kirthiram, K.S.; Sadasivam, S.; Thayumanavan, B. Identification of alpha amylase inhibitors from Syzygium cumini Linn seeds (2008), Indian J. Exp. Biol., 46, 677-680.
[Syed 2009] Syed, D.G.; Agasar, D.; Pandey, A. Production and partial purification of alpha-amylase from a novel isolate Streptomyces gulbargensis (2009), J. Ind. Microbiol. Biotechnol., 36, 189-194.
[Tan 2008] Tan, T.C.; Mijts, B.N.; Swaminathan, K.; Patel, B.K.; Divne, C. Crystal structure of the polyextremophilic alpha-amylase AmyB from Halothermothrix orenii: details of a productive enzyme-substrate complex and an N-domain with a role in binding raw starch (2008), J. Mol. Biol., 378, 852-870.
[Ragunath 2008] Ragunath, C.; Manuel, S.G.; Venkataraman, V.; Sait, H.B.; Kasinathan, C.; Ramasubbu, N. Probing the role of aromatic residues at the secondary saccharide-binding sites of human salivary alpha-amylase in substrate hydrolysis and bacterial binding (2008), J. Mol. Biol., 384, 1232-1248.
[Ghalanbor 2008] Ghalanbor, Z.; Ghaemi, N.; Marashi, S.A.; Amanlou, M.; Habibi-Rezaei, M.; Khajeh, K.; Ranjbar, B. Binding of Tris to Bacillus licheniformis alpha-amylase can affect its starch hydrolysis activity (2008), Protein Pept. Lett., 15, 212-214.
[Pelegrini 2008] Pelegrini, P.B.; Lay, F.T.; Murad, A.M.; Anderson, M.A.; Franco, O.L. Novel insights on the mechanism of action of alpha-amylase inhibitors from the plant defensin family (2008), Proteins, 73, 719-729.
[Hmidet 2010] Hmidet, N.; Maalej, H.; Haddar, A.; Nasri, M. A Novel alpha-amylase from Bacillus mojavensis A21: Purification and biochemical characterization (2010), Appl. Biochem. Biotechnol., 162, 1018-1030.
[Reyes-Sosa 2010] Reyes-Sosa, F.M.; Molina-Heredia, F.P.; De la Rosa, M.A. A novel alpha-amylase from the cyanobacterium Nostoc sp. PCC 7119 (2010), Appl. Microbiol. Biotechnol., 86, 131-141.
[Dheeran 2010] Dheeran, P.; Kumar, S.; Jaiswal, Y.K.; Adhikari, D.K. Characterization of hyperthermostable alpha-amylase from Geobacillus sp. IIPTN (2010), Appl. Microbiol. Biotechnol., 86, 1857-1866.
[Park 2010] Park, K.M.; Jun, S.Y.; Choi, K.H.; Park, K.H.; Park, C.S.; Cha, J. Characterization of an exo-acting intracellular alpha-amylase from the hyperthermophilic bacterium Thermotoga neapolitana (2010), Appl. Microbiol. Biotechnol., 86, 555-566.
[Santa-Maria 2009] Santa-Maria, M.C.; Chou, C.J.; Yencho, G.C.; Haigler, C.H.; Thompson, W.F.; Kelly, R.M.; Sosinski, B. Plant cell calcium-rich environment enhances thermostability of recombinantly produced alpha-amylase from the hyperthermophilic bacterium Thermotoga maritima (2009), Biotechnol. Bioeng., 104, 947-956.
[Liu 2010a] Liu, Y.; Lu, F.; Chen, G.; Snyder, C.L.; Sun, J.; Li, Y.; Wang, J.; Xiao, J. High-level expression, purification and characterization of a recombinant medium-temperature alpha-amylase from Bacillus subtilis (2010), Biotechnol. Lett., 32, 119-124.
[Ben Elarbi 2009] Ben Elarbi, M.; Khemiri, H.; Jridi, T.; Ben Hamida, J. Purification and characterization of alpha-amylase from safflower (Carthamus tinctorius L.) germinating seeds (2009), C. R. Biol., 332, 426-432.
[Pancha 2010] Pancha, I.; Jain, D.; Shrivastav, A.; Mishra, S.K.; Shethia, B.; Mishra, S.; V P, M.; Jha, B. A thermoactive alpha-amylase from a Bacillus sp. isolated from CSMCRI salt farm (2010), Int. J. Biol. Macromol., 47, 288-291.
[Yang 2010a] Yang, C.; Huang, Y.; Chen, C.; Wen, C. Expression of Thermobifida fusca thermostable raw starch digesting alpha-amylase in Pichia pastoris and its application in raw sago starch hydrolysis (2010), J. Ind. Microbiol. Biotechnol., 37, 401-406.
[Yang 2010b] Yang, C.H.; Huang, Y.C.; Chen, C.Y.; Wen, C.Y. Heterologous expression of Thermobifida fusca thermostable alpha-amylase in Yarrowia lipolytica and its application in boiling stable resistant sago starch preparation (2010), J. Ind. Microbiol. Biotechnol., 37, 953-960.
[Priyadharshini 2010b] Priyadharshini, R.; Manoharan, S.; Hemalatha, D.; Gunasekaran, P. Repeated random mutagenesis of alpha-amylase from Bacillus licheniformis for improved pH performance (2010), J. Microbiol. Biotechnol., 20, 1696-1701.
[Kato-Noguchi 2010] Kato-Noguchi, H.; Macias, F.A.; Molinillo, J.M. Structure-activity relationship of benzoxazinones and related compounds with respect to the growth inhibition and alpha-amylase activity in cress seedlings (2010), J. Plant Physiol., 167, 1221-1225.
[Dong 1997] Dong, G.; Vieille, C.; Savchenko, A.; Zeikus, J. Cloning, sequencing, and expression of the gene encoding extracellular alpha-amylase from Pyrococcus furiosus and biochemical characterization of the recombinant enzyme (1997), Appl. Environ. Microbiol., 63, 3569-3576.
[Tachibana 1996] Tachibana, Y.; Mendez Leclerre, M.; Fujiwara, S.; Takagi, M.; Imanaka, T. Cloning and expression of the alpha-amylase gene from the hyperthermophilic archaeon Pyrococcus sp. KOD 1, and characterization of the enzyme (1996), J. Ferment. Bioeng., 82, 224-232.
[Onodera 2013] Onodera, M.; Yatsunami, R.; Tsukimura, W.; Fukui, T.; Nakasone, K.; Takashina, T.; Nakamura, S. Gene analysis, expression, and characterization of an intracellular alpha-amylase from the extremely halophilic archaeon Haloarcula japonica (2013), Biosci. Biotechnol. Biochem., 77, 281-288.
[Perez-Pomares 2003] Perez-Pomares, F.; Bautista, V.; Ferrer, J.; Pire, C.; Marhuenda-Egea, F.C.; Bonete, M.J. alpha-Amylase activity from the halophilic archaeon Haloferax mediterranei (2003), Extremophiles, 7, 299-306.
[Fukushima 2005] Fukushima, T.; Mizuki, T.; Echigo, A.; Inoue, A.; Usami, R. Organic solvent tolerance of halophilic alpha-amylase from a Haloarchaeon, Haloarcula sp. strain S-1 (2005), Extremophiles, 9, 85-89.
[Manoj Kumar 2013] Manoj Kumar, N.; Muthukumaran, C.; Jayaraman, G. Thermostable alpha-amylase enzyme production from Bacillus laterosporus: Statistical optimization, purification and characterization (2013), Biocatal. Agricult. Biotechnol., 2, 38-44.
[Mizutani 2012] Mizutani, K.; Toyoda, M.; Otake, Y.; Yoshioka, S.; Takahashi, N.; Mikami, B. Structural and functional characterization of recombinant medaka fish alpha-amylase expressed in yeast Pichia pastoris (2012), Biochim. Biophys. Acta, 1824, 954-962.
[Cipolla 2012] Cipolla, A.; Delbrassine, F.; Da Lage, J.L.; Feller, G. Temperature adaptations in psychrophilic, mesophilic and thermophilic chloride-dependent alpha-amylases (2012), Biochimie, 94, 1943-1950.
[Aquino 2003b] Aquino, A.C.; Jorge, J.A.; Terenzi, H.F.; Polizeli, M.L. Studies on a thermostable alpha-amylase from the thermophilic fungus Scytalidium thermophilum (2003), Appl. Microbiol. Biotechnol., 61, 323-328 .
[De Oliveira 2016] De Oliveira, A.; Silvestre, M.; Garcia, N.; Alves-Prado, H.; Rodrigues, A.; Paz, M.; Fonseca, G.; Leite, R. Production and catalytic properties of amylases from Lichtheimia ramosa and Thermoascus aurantiacus by solid-state fermentation (2016), ScientificWorldJournal, 2016, 7323875 .
[Karim 2018] Karim, K.M.R.; Husaini, A.; Sing, N.N.; Sinang, F.M.; Roslan, H.A.; Hussain, H. Purification of an alpha amylase from Aspergillus flavus NSH9 and molecular characterization of its nucleotide gene sequence (2018), 3 Biotech, 8, 204 .
[Zhou 2018] Zhou, J.; Li, Z.; Zhang, H.; Wu, J.; Ye, X.; Dong, W.; Jiang, M.; Huang, Y.; Cui, Z. Novel maltogenic amylase CoMA from Corallococcus sp. strain EGB catalyzes the conversion of maltooligosaccharides and soluble starch to maltose (2018), Appl. Environ. Microbiol., 84, e00152-18 .
[Peng 2018] Peng, H.; Li, R.; Li, F.; Zhai, L.; Zhang, X.; Xiao, Y.; Gao, Y. Extensive hydrolysis of raw rice starch by a chimeric alpha-amylase engineered with alpha-amylase (AmyP) and a starch-binding domain from Cryptococcus sp. S-2 (2018), Appl. Microbiol. Biotechnol., 102, 743-750 .
[Bhide 2015] Bhide, A.J.; Channale, S.M.; Patil, S.S.; Gupta, V.S.; Ramasamy, S.; Giri, A.P. Biochemical, structural and functional diversity between two digestive alpha-amylases from Helicoverpa armigera (2015), Biochim. Biophys. Acta, 1850, 1719-1728 .
[Awasthi 2018] Awasthi, M.K.; Wong, J.W.C.; Kumar, S.; Awasthi, S.K.; Wang, Q.; Wang, M.; Ren, X.; Zhao, J.; Chen, H.; Zhang, Z. Biodegradation of food waste using microbial cultures producing thermostable alpha-amylase and cellulase under different pH and temperature (2018), Biores. Technol., 248, 160-170 .
[Abdulaal 2018] Abdulaal, W.H. Purification and characterization of alpha-amylase from Trichoderma pseudokoningii (2018), BMC Biochem., 19, 4 .
[Dou 2018] Dou, S.; Chi, N.; Zhou, X.; Zhang, Q.; Pang, F.; Xiu, Z. Molecular cloning, expression, and biochemical characterization of a novel cold-active alpha-amylase from Bacillus sp. dsh19-1 (2018), Extremophiles, 22, 739-749 .
[Acer 2016] Acer, O.e.; Bekler, F.M.; Pirinccioglu, H.; Gueven, R.G.; Gueven, K. Purification and characterization of thermostable and detergent-stable alpha-amylase from Anoxybacillus sp. AH1 (2016), Food Technol. Biotechnol., 54, 70-77 .
[Myers 2018] Myers, A.J.; Gondhalekar, A.D.; Fardisi, M.; Pluchar, K.D.; Saltzmann, K.D.; Bennett, G.W.; Scharf, M.E. RNA interference and functional characterization of a tergal gland alpha amylase in the German cockroach, Blattella germanica L. (2018), Insect Mol. Biol., 27, 143-153 .
[Du 2018] Du, R.; Song, Q.; Zhang, Q.; Zhao, F.; Kim, R.C.; Zhou, Z.; Han, Y. Purification and characterization of novel thermostable and Ca-independent alpha-amylase produced by Bacillus amyloliquefaciens BH072 (2018), Int. J. Biol. Macromol., 115, 1151-1156 .
[Sudan 2018] Sudan, S.K.; Kumar, N.; Kaur, I.; Sahni, G. Production, purification and characterization of raw starch hydrolyzing thermostable acidic alpha-amylase from hot springs, India (2018), Int. J. Biol. Macromol., 117, 831-839 .
[Zhao 2018] Zhao, L.; Wang, F.; Lu, Q.; Liu, R.; Tian, J.; Huang, Y. Study on interaction between human salivary alpha-amylase and Sorghum procyanidin tetramer binding characteristics and structural analysis (2018), Int. J. Biol. Macromol., 118, 1136-1141 .
[Wang 2018] Wang, M.; Shi, J.; Wang, L.; Hu, Y.; Ye, X.; Liu, D.; Chen, J. Inhibitory kinetics and mechanism of flavonoids from lotus (Nelumbo nucifera Gaertn.) leaf against pancreatic alpha-amylase (2018), Int. J. Biol. Macromol., 120, 2589-2596 .
[Wang 2019] Wang, Y.C.; Zhao, N.; Ma, J.W.; Liu, J.; Yan, Q.J.; Jiang, Z.Q. High-level expression of a novel alpha-amylase from Thermomyces dupontii in Pichia pastoris and its application in maltose syrup production (2019), Int. J. Biol. Macromol., 127, 683-692 .
[Allala 2019] Allala, F.; Bouacem, K.; Boucherba, N.; Azzouz, Z.; Mechri, S.; Sahnoun, M.; Benallaoua, S.; Hacene, H.; Jaouadi, B.; Bouanane-Darenfed, A. Purification, biochemical, and molecular characterization of a novel extracellular thermostable and alkaline alpha-amylase from Tepidimonas fonticaldi strain HB23 (2019), Int. J. Biol. Macromol., 132, 558-574 .
[Homaei 2016] Homaei, A.; Ghanbarzadeh, M.; Monsef, F. Biochemical features and kinetic properties of alpha-amylases from marine organisms (2016), Int. J. Biol. Macromol., 83, 306-314 .
[Shukla 2016] Shukla, R.J.; Singh, S.P. Structural and catalytic properties of immobilized alpha-amylase from Laceyella sacchari TSI-2 (2016), Int. J. Biol. Macromol., 85, 208-216 .
[Yang 2016] Yang, J.; Li, L.; Xiao, Y.; Li, J.; Long, L.; Wang, F.; Zhang, S. Identification and thermoadaptation engineering of thermostability conferring residue of deep sea bacterial alpha-amylase AMY121 (2016), J. Mol. Catal. B, 126, 56-63 .
[Arabaci 2018] Arabaci, N.; Arikan, B. Isolation and characterization of a cold-active, alkaline, detergent stable alpha-amylase from a novel bacterium Bacillus subtilis N8 (2018), Prep. Biochem. Biotechnol., 48, 419-426 .
[Shukla 2015] Shukla, R.; Singh, S. Characteristics and thermodynamics of alpha-amylase from thermophilic actinobacterium, Laceyella sacchari TSI-2 (2015), Process Biochem., 50, 2128-2136 .
[Paul 2017] Paul, J.; Lall, B.; Jadhav, S.; Tiwari, K. Parameters optimization and kinetics study of alpha-amylase enzyme of Bacillus sp. MB6 isolated from vegetable waste (2017), Process Biochem., 52, 123-129 .
[Xu 2018] Xu, Q.; Cao, Y.; Li, X.; Liu, L.; Qin, S.; Wang, Y.; Cao, Y.; Xu, H.; Qiao, D. Purification and characterization of a novel intracellular alpha-amylase with a wide variety of substrates hydrolysis and transglycosylation activity from Paenibacillus sp. SSG-1 (2018), Protein Expr. Purif., 144, 62-70 .
[Sanchez 2019] Sanchez, A.C.; Ravanal, M.C.; Andrews, B.A.; Asenjo, J.A. Heterologous expression and biochemical characterization of a novel cold-active alpha-amylase from the Antarctic bacteria Pseudoalteromonas sp. 2-3 (2019), Protein Expr. Purif., 155, 78-85 .
[Adejuvon 2018] Adejuvon, A.; Tsygankova, V.A.; Alonge, A. Effect of cultivation conditions on activity of alpha-amylase from a tropical strain Aspergillus flavus Link (2018), J. Microbiol. Biotechnol. Food Sci., 7, 571-575 .